Pathway figure: NMI influences cancer initiation
Paper: Roles of N‐Myc and STAT interactor in cancer: From initiation to dissemination. Hawley C. Pruitt, et al. Int J Cancer. 2016 Aug 1;139(3):491-500. PMC5069610, Figure 2
Automatic matches of the figure's words to Homo sapiens gene names (unchecked): NMI, ATM, MYC, GSK3B, MDM2, DRAM1

Caption: NMI influences cancer initiation. NMI together with BRCA1 sequesters MYC, thereby reducing downstream hTERT gene transcription and inhibiting immortalization of cells during early stages of carcinogenesis. Accumulation of mutations due to DNA damage leads to the transformation of cells. Ionizing radiation and alkylating agents up‐regulate NMI expression and trigger the DNA damage response. Through its interaction with the histone acetyltransferase, Tip60, and tumor suppressor, ARF, NMI could play a role in ATM and p53‐dependent DNA damage responses. The interaction between NMI, ARF and Tip60 may be in a complex to facilitate activation of ATM at sites of DNA damage or independent of each other. Stabilization of ARF by NMI blocks MDM2‐mediated p53 degradation and promotes G2 cell cycle arrest. In addition, NMI may assist Tip60 in its independent inhibition of MDM2 leading to p53 stabilization. However, in contrast, NMI binds STAT1 in glioma cells leading to inhibition of G0/G1 cell cycle arrest. Lastly, NMI facilitates autophagic cell death in response to DNA damage by activating GSK3β and subsequently inhibiting the mTOR pathway—a pathway that blocks autophagy. Expression of DRAM1, a protein essential for the fusing of autophagosomes with lysosomes, positively correlated with NMI levels in breast cancer patients. The dotted connectors indicate possible interactions whereas solid connectors are supported by at least one peer‐reviewed publication.
